Reaction: dimethylallyl diphosphate (MNXM132) = isopentenyl diphosphate (MNXM83)
Mass and charge balanced.

The same reaction in each source database:
- BiGG: Dimethylallyl diphosphate = Isopentenyl diphosphate
- KEGG: Isopentenyl diphosphate <=> Dimethylallyl diphosphate
- MetaCyc: 3-methylbut-3-en-1-yl diphosphate <=> prenyl diphosphate
- Rhea: isopentenyl diphosphate = dimethylallyl diphosphate
- SABIO-RK: Isopentenyl diphosphate = Dimethylallyl diphosphate
- ModelSEED: Isopentenyldiphosphate = DMAPP
- VMH: Isopentenyl diphosphate => Dimethylallyl diphosphate

Names: Isopentenyl-diphosphate Delta-isomerase, chloroplast; Isopentenyl-diphosphate D-isomerase; isopentenyl-diphosphate Delta3-Delta2-isomerase; Isopentenyl-diphosphate delta3-delta2-isomerase; R01123; isopentenyl-diphosphate D-isomerase; isopentenyl-diphosphate delta-isomerase; isopentenyl-diphosphate delta3-delta2-isomerase; isopentenylpyrophosphate delta-isomerase; isopentenylpyrophosphate isomerase; methylbutenylpyrophosphate isomerase; IPPISOM-RXN.d; IPPISOM-RXN.x; isopentenyl-diphosphate Delta-isomerase
EC numbers: 5.3.3.2 (isopentenyl-diphosphate Delta-isomerase)
Source identifiers: BiGG IDIh, BiGG IPDDI, BiGG IPDDIx, KEGG R01123, MetaCyc IPPISOM-RXN, Rhea 23284, SABIO-RK 1382, ModelSEED rxn00830, ModelSEED rxn19935, ModelSEED rxn19936, VMH IPDDI, VMH IPDDIx
MetaNetX MNXR100796
